Curated chemical-gene interactions, Comparative Toxicogenomics Database (part 20 of 22)
Organism: Rattus norvegicus

- [Blood Glucose deficiency co-treated with the compound deficiency] results in increased positive regulation of neuron death, in CA1 Region, Hippocampal (PMID 29560022)
- [Blood Glucose deficiency co-treated with the compound deficiency] results in increased positive regulation of neuron death, in Entorhinal Cortex (PMID 29560022)
- HU 308 inhibits the reaction [[Blood Glucose deficiency co-treated with the compound deficiency] results in increased positive regulation of neuron death], in CA1 Region, Hippocampal (PMID 29560022)
- HU 308 inhibits the reaction [[Blood Glucose deficiency co-treated with the compound deficiency] results in increased positive regulation of neuron death], in Entorhinal Cortex (PMID 29560022)
- iodopravadoline inhibits the reaction [peoniflorin inhibits the reaction [[Blood Glucose deficiency co-treated with the compound deficiency] results in increased positive regulation of neuron death]], in CA1 Region, Hippocampal (PMID 29560022)
- iodopravadoline inhibits the reaction [peoniflorin inhibits the reaction [[Blood Glucose deficiency co-treated with the compound deficiency] results in increased positive regulation of neuron death]], in Entorhinal Cortex (PMID 29560022)
- N-Methylaspartate inhibits the reaction [[the compound deficiency co-treated with Glucose deficiency] results in increased positive regulation of neuron death], in CA1 Region, Hippocampal (PMID 22639866)
- [the compound deficiency co-treated with Blood Glucose deficiency] results in increased positive regulation of neuron death, in CA1 Region, Hippocampal (PMID 25727173, 34174262)
- [the compound deficiency co-treated with Blood Glucose deficiency] results in increased positive regulation of neuron death, in Cerebral Cortex (PMID 27274199)
- [the compound deficiency co-treated with Glucose deficiency] inhibits the reaction [[the compound deficiency co-treated with Glucose deficiency] results in increased positive regulation of neuron death], in CA1 Region, Hippocampal (PMID 22639866)
- [the compound deficiency co-treated with Glucose deficiency] results in increased positive regulation of neuron death, in CA1 Region, Hippocampal (PMID 22639866)
- [the compound deficiency co-treated with Glucose deficiency] results in increased positive regulation of neuron death, in Hippocampus (PMID 15194624)
- peoniflorin inhibits the reaction [[Blood Glucose deficiency co-treated with the compound deficiency] results in increased positive regulation of neuron death], in CA1 Region, Hippocampal (PMID 29560022)
- peoniflorin inhibits the reaction [[Blood Glucose deficiency co-treated with the compound deficiency] results in increased positive regulation of neuron death], in Entorhinal Cortex (PMID 29560022)
- Prasugrel Hydrochloride inhibits the reaction [[the compound deficiency co-treated with Blood Glucose deficiency] results in increased positive regulation of neuron death], in CA1 Region, Hippocampal (PMID 34174262)
- Resveratrol inhibits the reaction [[Blood Glucose deficiency co-treated with the compound deficiency] results in increased positive regulation of neuron death], in Ileum, Enteric Nervous System (PMID 29427784)
- Resveratrol inhibits the reaction [[the compound deficiency co-treated with Blood Glucose deficiency] results in increased positive regulation of neuron death], in CA1 Region, Hippocampal (PMID 25727173)
- thieno(2,3-c)isoquinolin-5-one inhibits the reaction [3,5-dihydroxyphenylglycine inhibits the reaction [[the compound deficiency co-treated with Glucose deficiency] results in increased positive regulation of neuron death]], in CA1 Region, Hippocampal (PMID 22639866)
- thieno(2,3-c)isoquinolin-5-one inhibits the reaction [N-Methylaspartate inhibits the reaction [[the compound deficiency co-treated with Glucose deficiency] results in increased positive regulation of neuron death]], in CA1 Region, Hippocampal (PMID 22639866)
- thieno(2,3-c)isoquinolin-5-one inhibits the reaction [[the compound deficiency co-treated with Glucose deficiency] inhibits the reaction [[the compound deficiency co-treated with Glucose deficiency] results in increased positive regulation of neuron death]], in CA1 Region, Hippocampal (PMID 22639866)
- Ursolic Acid inhibits the reaction [[the compound deficiency co-treated with Blood Glucose deficiency] results in increased positive regulation of neuron death], in Cerebral Cortex (PMID 27274199)
- [Blood Glucose deficiency co-treated with the compound deficiency] results in increased positive regulation of neuron differentiation, in Ileum, Enteric Nervous System, Neurons (PMID 29427784)
- [[Blood Glucose deficiency co-treated with the compound deficiency] results in increased positive regulation of neuron differentiation] which results in increased expression of NOS1 protein, in Ileum, Enteric Nervous System, Neurons (PMID 29427784)
- cobaltous chloride inhibits the reaction [the compound deficiency results in increased positive regulation of NF-kappaB transcription factor activity], in Lung (PMID 21296072)
- the compound deficiency results in increased positive regulation of NF-kappaB transcription factor activity, in Lung (PMID 21296072)
- the compound deficiency results in increased positive regulation of NF-kappaB transcription factor activity, in PC12 Cells (PMID 26100633)
- [the compound deficiency results in increased positive regulation of NF-kappaB transcription factor activity] which results in increased expression of KCNT2 mRNA, in PC12 Cells (PMID 26100633)
- [the compound deficiency co-treated with the compound] results in increased positive regulation of NIK/NF-kappaB signaling, in Hepatocytes, Cell Line (PMID 27064547)
- Resveratrol inhibits the reaction [[the compound deficiency co-treated with the compound] results in increased positive regulation of NIK/NF-kappaB signaling], in Hepatocytes, Cell Line (PMID 27064547)
- [Blood Glucose deficiency co-treated with the compound deficiency] results in increased positive regulation of nitric oxide biosynthetic process, in Hippocampus (PMID 29560022)
- [[Blood Glucose deficiency co-treated with the compound deficiency] results in increased susceptibility to poly(methyl vinyl ether-co-maleic anhydride)] which results in increased positive regulation of nitric oxide biosynthetic process, in Gastrointestinal Tract (PMID 29427784)
- HU 308 inhibits the reaction [[Blood Glucose deficiency co-treated with the compound deficiency] results in increased positive regulation of nitric oxide biosynthetic process], in Hippocampus (PMID 29560022)
- iodopravadoline inhibits the reaction [peoniflorin inhibits the reaction [[Blood Glucose deficiency co-treated with the compound deficiency] results in increased positive regulation of nitric oxide biosynthetic process]], in Hippocampus (PMID 29560022)
- iodopravadoline promotes the reaction [[Blood Glucose deficiency co-treated with the compound deficiency] results in increased positive regulation of nitric oxide biosynthetic process], in Hippocampus (PMID 29560022)
- [the compound deficiency co-treated with Glucose deficiency] results in increased positive regulation of nitric oxide biosynthetic process, in Penis (PMID 23758074)
- the compound deficiency results in increased positive regulation of nitric oxide biosynthetic process, in Myoblasts, Cardiac, Cell Line (PMID 29139225)
- peoniflorin inhibits the reaction [[Blood Glucose deficiency co-treated with the compound deficiency] results in increased positive regulation of nitric oxide biosynthetic process], in Hippocampus (PMID 29560022)
- Quercetin inhibits the reaction [[the compound deficiency co-treated with Glucose deficiency] results in increased positive regulation of nitric oxide biosynthetic process], in Penis (PMID 23758074)
- Tea inhibits the reaction [the compound deficiency results in increased positive regulation of nitric oxide biosynthetic process], in Myoblasts, Cardiac, Cell Line (PMID 29139225)
- [Lead co-treated with the compound deficiency] results in increased positive regulation of organ growth, in Adrenal Glands (PMID 25268557)
- the compound results in increased positive regulation of organ growth, in Heart (PMID 35212449)
- the compound results in increased positive regulation of organ growth, in Liver (PMID 35212449)
- the compound results in increased positive regulation of organ growth, in Kidney (PMID 35212449)
- the compound results in increased positive regulation of organ growth, in Lung (PMID 35212449)
- Calcium deficiency inhibits the reaction [[Synephrine results in increased positive regulation of oxygen metabolic process] which results in increased uptake of the compound], in Liver (PMID 24287564)
- [Calcium deficiency results in decreased positive regulation of oxygen metabolic process] which results in decreased uptake of the compound, in Liver (PMID 24287564)
- [Lactic Acid results in increased positive regulation of oxygen metabolic process] which results in increased uptake of the compound, in Liver (PMID 24287564)
- Prazosin inhibits the reaction [[Synephrine results in increased positive regulation of oxygen metabolic process] which results in increased uptake of the compound], in Liver (PMID 24287564)
- [Propranolol results in increased positive regulation of oxygen metabolic process] which results in increased uptake of the compound, in Liver (PMID 24287564)
- Synephrine promotes the reaction [[Lactic Acid results in increased positive regulation of oxygen metabolic process] which results in increased uptake of the compound], in Liver (PMID 24287564)
- [Synephrine results in increased positive regulation of oxygen metabolic process] which results in increased uptake of the compound, in Liver (PMID 24287564)
- Yohimbine inhibits the reaction [[Synephrine results in increased positive regulation of oxygen metabolic process] which results in increased uptake of the compound], in Liver (PMID 24287564)
- bisphenol A diglycidyl ether inhibits the reaction [Ursolic Acid inhibits the reaction [[the compound deficiency co-treated with Blood Glucose deficiency] results in increased positive regulation of p38MAPK cascade]], in Cerebral Cortex (PMID 27274199)
- [the compound deficiency co-treated with Blood Glucose deficiency] results in increased positive regulation of p38MAPK cascade, in Cerebral Cortex (PMID 27274199)
- Ursolic Acid inhibits the reaction [[the compound deficiency co-treated with Blood Glucose deficiency] results in increased positive regulation of p38MAPK cascade], in Cerebral Cortex (PMID 27274199)
- [Blood Glucose deficiency co-treated with the compound deficiency] results in increased positive regulation of presynapse assembly, in Ileum, Enteric Nervous System, Autonomic Fibers, Postganglionic, Presynaptic Terminals (PMID 29427784)
- [[Blood Glucose deficiency co-treated with the compound deficiency] results in increased positive regulation of presynapse assembly] which results in increased expression of VIP protein, in Ileum, Enteric Nervous System, Autonomic Fibers, Postganglionic, Presynaptic Terminals (PMID 29427784)
- [Lead co-treated with the compound deficiency] results in increased positive regulation of prostaglandin biosynthetic process, in Submandibular Gland (PMID 25268557)
- [[Lead co-treated with the compound deficiency] results in increased positive regulation of prostaglandin biosynthetic process] which results in increased abundance of Dinoprostone, in Submandibular Gland (PMID 25268557)
- [[the compound deficiency co-treated with Blood Glucose deficiency] co-treated with rofecoxib] results in decreased positive regulation of prostaglandin biosynthetic process, in Stomach (PMID 11567657)
- [[[the compound deficiency co-treated with Blood Glucose deficiency] co-treated with rofecoxib] results in decreased positive regulation of prostaglandin biosynthetic process] which results in decreased chemical synthesis of Dinoprostone, in Stomach (PMID 11567657)
- [the compound deficiency co-treated with Blood Glucose deficiency] promotes the reaction [Indomethacin results in decreased positive regulation of prostaglandin biosynthetic process], in Stomach (PMID 11567657)
- [the compound deficiency co-treated with Blood Glucose deficiency] promotes the reaction [[Indomethacin results in decreased positive regulation of prostaglandin biosynthetic process] which results in decreased chemical synthesis of Dinoprostone], in Stomach (PMID 11567657)
- [the compound deficiency co-treated with Blood Glucose deficiency] promotes the reaction [Resveratrol results in decreased positive regulation of prostaglandin biosynthetic process], in Stomach (PMID 11567657)
- [the compound deficiency co-treated with Blood Glucose deficiency] promotes the reaction [[Resveratrol results in decreased positive regulation of prostaglandin biosynthetic process] which results in decreased chemical synthesis of Dinoprostone], in Stomach (PMID 11567657)
- [the compound deficiency co-treated with Blood Glucose deficiency] results in decreased positive regulation of prostaglandin biosynthetic process, in Stomach (PMID 11567657)
- [[the compound deficiency co-treated with Blood Glucose deficiency] results in decreased positive regulation of prostaglandin biosynthetic process] which results in decreased chemical synthesis of Dinoprostone, in Stomach (PMID 11567657)
- the compound deficiency results in decreased positive regulation of prostaglandin biosynthetic process, in Gingiva (PMID 25268557)
- [the compound deficiency results in decreased positive regulation of prostaglandin biosynthetic process] which results in decreased abundance of Dinoprostone, in Gingiva (PMID 25268557)
- the compound deficiency results in increased positive regulation of prostaglandin biosynthetic process, in Submandibular Gland (PMID 25268557)
- [the compound deficiency results in increased positive regulation of prostaglandin biosynthetic process] which results in increased abundance of Dinoprostone, in Submandibular Gland (PMID 25268557)
- N-(oxo-5,6-dihydrophenanthridin-2-yl)-N,N-dimethylacetamide hydrochloride inhibits the reaction [the compound deficiency results in increased positive regulation of protein import into nucleus], in Myoblasts, Cardiac, Cell Line (PMID 17131054)
- N-(oxo-5,6-dihydrophenanthridin-2-yl)-N,N-dimethylacetamide hydrochloride inhibits the reaction [[the compound deficiency results in increased positive regulation of protein import into nucleus] which affects the localization of AIFM1 protein], in Myoblasts, Cardiac, Cell Line (PMID 17131054)
- the compound deficiency results in increased positive regulation of protein import into nucleus, in Myoblasts, Cardiac, Cell Line (PMID 17131054)
- [the compound deficiency results in increased positive regulation of protein import into nucleus] which affects the localization of AIFM1 protein, in Myoblasts, Cardiac, Cell Line (PMID 17131054)
- Antigen-Antibody Complex inhibits the reaction [[the compound deficiency co-treated with Glucose deficiency] results in increased positive regulation of protein localization to membrane], in Heart Ventricles, Myocardium (PMID 29702141)
- Antigen-Antibody Complex inhibits the reaction [[the compound deficiency co-treated with Glucose deficiency] results in increased positive regulation of protein localization to membrane], in Myocytes, Cardiac, Cell Line (PMID 29702141)
- Antigen-Antibody Complex inhibits the reaction [[[the compound deficiency co-treated with Glucose deficiency] results in increased positive regulation of protein localization to membrane] which affects the localization of NCF1 protein], in Heart Ventricles, Myocardium (PMID 29702141)
- Antigen-Antibody Complex inhibits the reaction [[[the compound deficiency co-treated with Glucose deficiency] results in increased positive regulation of protein localization to membrane] which affects the localization of NCF1 protein], in Myocytes, Cardiac, Cell Line (PMID 29702141)
- [the compound deficiency co-treated with Glucose deficiency] results in increased positive regulation of protein localization to membrane, in Myocytes, Cardiac, Cell Line (PMID 29702141)
- [the compound deficiency co-treated with Glucose deficiency] results in increased positive regulation of protein localization to membrane, in Heart Ventricles, Myocardium (PMID 29702141)
- [[the compound deficiency co-treated with Glucose deficiency] results in increased positive regulation of protein localization to membrane] which affects the localization of NCF1 protein, in Myocytes, Cardiac, Cell Line (PMID 29702141)
- [[the compound deficiency co-treated with Glucose deficiency] results in increased positive regulation of protein localization to membrane] which affects the localization of NCF1 protein, in Heart Ventricles, Myocardium (PMID 29702141)
- [Antagomirs results in decreased expression of MIR30C1 mRNA] inhibits the reaction [[[the compound deficiency co-treated with Blood Glucose deficiency] co-treated with [the compound co-treated with Blood Glucose]] results in increased positive regulation of protein localization to nucleus], in Myocardium (PMID 34217758)
- [Antagomirs results in decreased expression of MIR30C1 mRNA] inhibits the reaction [[[[the compound deficiency co-treated with Blood Glucose deficiency] co-treated with [the compound co-treated with Blood Glucose]] results in increased positive regulation of protein localization to nucleus] which affects the localization of NFE2L2 protein], in Myocardium (PMID 34217758)
- [Antagomirs results in decreased expression of MIR30C1 mRNA] inhibits the reaction [[the compound deficiency co-treated with the compound] results in increased positive regulation of protein localization to nucleus], in Myocytes, Cardiac (PMID 34217758)
- [Antagomirs results in decreased expression of MIR30C1 mRNA] inhibits the reaction [[[the compound deficiency co-treated with the compound] results in increased positive regulation of protein localization to nucleus] which affects the localization of NFE2L2 protein], in Myocytes, Cardiac (PMID 34217758)
- BACH1 protein inhibits the reaction [MIR30C1 mRNA promotes the reaction [[the compound deficiency co-treated with the compound] results in increased positive regulation of protein localization to nucleus]], in Myocytes, Cardiac (PMID 34217758)
- BACH1 protein inhibits the reaction [MIR30C1 mRNA promotes the reaction [[[the compound deficiency co-treated with the compound] results in increased positive regulation of protein localization to nucleus] which affects the localization of NFE2L2 protein]], in Myocytes, Cardiac (PMID 34217758)
- [Blood Glucose deficiency co-treated with the compound deficiency] results in increased positive regulation of protein localization to nucleus, in Hippocampus (PMID 29560022)
- [[Blood Glucose deficiency co-treated with the compound deficiency] results in increased positive regulation of protein localization to nucleus] which affects the localization of RELA protein, in Hippocampus (PMID 29560022)
- HU 308 inhibits the reaction [[Blood Glucose deficiency co-treated with the compound deficiency] results in increased positive regulation of protein localization to nucleus], in Hippocampus (PMID 29560022)
- HU 308 inhibits the reaction [[[Blood Glucose deficiency co-treated with the compound deficiency] results in increased positive regulation of protein localization to nucleus] which affects the localization of RELA protein], in Hippocampus (PMID 29560022)
- iodopravadoline inhibits the reaction [peoniflorin inhibits the reaction [[Blood Glucose deficiency co-treated with the compound deficiency] results in increased positive regulation of protein localization to nucleus]], in Hippocampus (PMID 29560022)
- iodopravadoline inhibits the reaction [peoniflorin inhibits the reaction [[[Blood Glucose deficiency co-treated with the compound deficiency] results in increased positive regulation of protein localization to nucleus] which affects the localization of RELA protein]], in Hippocampus (PMID 29560022)
- iodopravadoline promotes the reaction [[Blood Glucose deficiency co-treated with the compound deficiency] results in increased positive regulation of protein localization to nucleus], in Hippocampus (PMID 29560022)
- iodopravadoline promotes the reaction [[[Blood Glucose deficiency co-treated with the compound deficiency] results in increased positive regulation of protein localization to nucleus] which affects the localization of RELA protein], in Hippocampus (PMID 29560022)
- MIR30C1 mRNA promotes the reaction [[[the compound deficiency co-treated with Blood Glucose deficiency] co-treated with [the compound co-treated with Blood Glucose]] results in increased positive regulation of protein localization to nucleus], in Myocardium (PMID 34217758)
- MIR30C1 mRNA promotes the reaction [[[[the compound deficiency co-treated with Blood Glucose deficiency] co-treated with [the compound co-treated with Blood Glucose]] results in increased positive regulation of protein localization to nucleus] which affects the localization of NFE2L2 protein], in Myocardium (PMID 34217758)
- MIR30C1 mRNA promotes the reaction [[the compound deficiency co-treated with the compound] results in increased positive regulation of protein localization to nucleus], in Myocytes, Cardiac (PMID 34217758)
- MIR30C1 mRNA promotes the reaction [[[the compound deficiency co-treated with the compound] results in increased positive regulation of protein localization to nucleus] which affects the localization of NFE2L2 protein], in Myocytes, Cardiac (PMID 34217758)
- MK 2206 analog promotes the reaction [PHLDA3 protein inhibits the reaction [[[the compound deficiency co-treated with the compound] results in increased positive regulation of protein localization to nucleus] which affects the localization of NFE2L2 protein]], in Myocytes, Cardiac (PMID 34351043)
- MK 2206 promotes the reaction [PHLDA3 protein inhibits the reaction [[the compound deficiency co-treated with the compound] results in increased positive regulation of protein localization to nucleus]], in Myocytes, Cardiac (PMID 34351043)
- [[the compound deficiency co-treated with Blood Glucose deficiency] co-treated with [the compound co-treated with Blood Glucose]] results in increased positive regulation of protein localization to nucleus, in Myocardium (PMID 34217758, 34351043)
- [[[the compound deficiency co-treated with Blood Glucose deficiency] co-treated with [the compound co-treated with Blood Glucose]] results in increased positive regulation of protein localization to nucleus] which affects the localization of NFE2L2 protein, in Myocardium (PMID 34217758, 34351043)
- [the compound deficiency co-treated with Blood Glucose deficiency] results in increased positive regulation of protein localization to nucleus, in Hippocampus (PMID 34174262)
- [[the compound deficiency co-treated with Blood Glucose deficiency] results in increased positive regulation of protein localization to nucleus] which affects the localization of NFKB1 protein, in Hippocampus (PMID 34174262)
- [the compound deficiency co-treated with the compound] results in increased positive regulation of protein localization to nucleus, in Myocytes, Cardiac (PMID 34217758, 34351043)
- [[the compound deficiency co-treated with the compound] results in increased positive regulation of protein localization to nucleus] which affects the localization of NFE2L2 protein, in Myocytes, Cardiac (PMID 34217758, 34351043)
- peoniflorin inhibits the reaction [[Blood Glucose deficiency co-treated with the compound deficiency] results in increased positive regulation of protein localization to nucleus], in Hippocampus (PMID 29560022)
- peoniflorin inhibits the reaction [[[Blood Glucose deficiency co-treated with the compound deficiency] results in increased positive regulation of protein localization to nucleus] which affects the localization of RELA protein], in Hippocampus (PMID 29560022)
- PHLDA3 protein inhibits the reaction [[[the compound deficiency co-treated with Blood Glucose deficiency] co-treated with [the compound co-treated with Blood Glucose]] results in increased positive regulation of protein localization to nucleus], in Myocardium (PMID 34351043)
- PHLDA3 protein inhibits the reaction [[[[the compound deficiency co-treated with Blood Glucose deficiency] co-treated with [the compound co-treated with Blood Glucose]] results in increased positive regulation of protein localization to nucleus] which affects the localization of NFE2L2 protein], in Myocardium (PMID 34351043)
- PHLDA3 protein inhibits the reaction [[the compound deficiency co-treated with the compound] results in increased positive regulation of protein localization to nucleus], in Myocytes, Cardiac (PMID 34351043)
- PHLDA3 protein inhibits the reaction [[[the compound deficiency co-treated with the compound] results in increased positive regulation of protein localization to nucleus] which affects the localization of NFE2L2 protein], in Myocytes, Cardiac (PMID 34351043)
- Prasugrel Hydrochloride inhibits the reaction [[the compound deficiency co-treated with Blood Glucose deficiency] results in increased positive regulation of protein localization to nucleus], in Hippocampus (PMID 34174262)
- Prasugrel Hydrochloride inhibits the reaction [[[the compound deficiency co-treated with Blood Glucose deficiency] results in increased positive regulation of protein localization to nucleus] which affects the localization of NFKB1 protein], in Hippocampus (PMID 34174262)
- [Thiazoles analog binds to indoline analog] promotes the reaction [PHLDA3 protein inhibits the reaction [[the compound deficiency co-treated with the compound] results in increased positive regulation of protein localization to nucleus]], in Myocytes, Cardiac (PMID 34351043)
- [Thiazoles analog binds to indoline analog] promotes the reaction [PHLDA3 protein inhibits the reaction [[[the compound deficiency co-treated with the compound] results in increased positive regulation of protein localization to nucleus] which affects the localization of NFE2L2 protein]], in Myocytes, Cardiac (PMID 34351043)
- [the compound co-treated with Glucose] promotes the reaction [[the compound deficiency co-treated with Glucose deficiency] results in increased positive regulation of protein ubiquitination], in Astrocytes, Cells, Cultured (PMID 23061969)
- [the compound deficiency co-treated with Glucose deficiency] results in increased positive regulation of protein ubiquitination, in Astrocytes, Cells, Cultured (PMID 23061969)
- 2-(4-morpholinyl)-8-phenyl-4H-1-benzopyran-4-one inhibits the reaction [trigonelline inhibits the reaction [[the compound deficiency co-treated with Glucose deficiency] results in increased positive regulation of reactive oxygen species biosynthetic process]], in Hippocampus, Neurons, Cells, Cultured (PMID 31935362)
- Acetylcysteine inhibits the reaction [the compound deficiency results in increased positive regulation of reactive oxygen species biosynthetic process], in PC12 Cells (PMID 28751209)
- AG 1879 inhibits the reaction [[the compound deficiency co-treated with Glucose deficiency] results in increased positive regulation of reactive oxygen species biosynthetic process], in Myocytes, Cardiac, Cell Line (PMID 29702141)
- [Antagomirs results in decreased expression of MIR30C1 mRNA] promotes the reaction [[[the compound deficiency co-treated with Blood Glucose deficiency] co-treated with [the compound co-treated with Blood Glucose]] results in increased positive regulation of reactive oxygen species biosynthetic process], in Myocardium (PMID 34217758)
- [Antagomirs results in decreased expression of MIR30C1 mRNA] promotes the reaction [[the compound deficiency co-treated with the compound] results in increased positive regulation of reactive oxygen species biosynthetic process], in Myocytes, Cardiac (PMID 34217758)
- Antigen-Antibody Complex inhibits the reaction [[the compound deficiency co-treated with Glucose deficiency] results in increased positive regulation of reactive oxygen species biosynthetic process], in Myocytes, Cardiac, Cell Line (PMID 29702141)
- Antigen-Antibody Complex inhibits the reaction [[the compound deficiency co-treated with Glucose deficiency] results in increased positive regulation of reactive oxygen species biosynthetic process], in Heart Ventricles, Myocardium (PMID 29702141)
- BACH1 protein inhibits the reaction [MIR30C1 mRNA inhibits the reaction [[the compound deficiency co-treated with the compound] results in increased positive regulation of reactive oxygen species biosynthetic process]], in Myocytes, Cardiac (PMID 34217758)
- Chlorpromazine inhibits the reaction [[the compound deficiency co-treated with Glucose deficiency] results in increased positive regulation of reactive oxygen species biosynthetic process], in Myocytes, Cardiac, Cell Line (PMID 29702141)
- diallyl trisulfide inhibits the reaction [[the compound deficiency co-treated with Glucose deficiency] results in increased positive regulation of reactive oxygen species biosynthetic process], in Neural Stem Cells, Cell Line, Tumor (PMID 25896937)
- diosmetin inhibits the reaction [[the compound deficiency co-treated with Blood Glucose deficiency] results in increased positive regulation of reactive oxygen species biosynthetic process], in Brain (PMID 35191607)

Compound: Oxygen (MeSH D010100)
